Pirenzepine
Mus musculus, Comparative Toxicogenomics Database, MeSH D010890

Interactions in context:
- Pirenzepine binds to and results in decreased activity of CHRM1 protein (PMID 18316702)
- Pirenzepine inhibits the reaction [[Carbachol results in increased activity of CHRM1 protein] which results in increased abundance of Calcium] (PMID 18316702)
